mir9-6 (ZFIN:ZDB-MIRNAG-081013-4)
Organism: Danio rerio
Type: Gene Ontology causal activity model

Annotated activities:
- mir9-6 acts causally upstream of or within response to ethanol [PMID 23800254]
- mir9-6 acts causally upstream of or within head development [PMID 23800254]
- mir9-6 acts causally upstream of or within neuronal stem cell population maintenance [PMID 27783951]